Regulator: Avasimibe
Type: chemical
Organism: Homo sapiens
Identifier: CID:166558

Targets:
1. Avasimibe (chemical) down-regulates SOAT1 by chemical inhibition. Other